Pathway: coenzyme F420 biosynthesis
Organism: Mycobacterium tuberculosis (strain ATCC 25177 / H37Ra)

Class: Cofactor biosynthesis

Member: Phosphoenolpyruvate transferase, gene fbiA (MRA_3302), UniProt A5U7T5, EC 2.7.8.28
  enolpyruvoyl-2-diphospho-5'-guanosine + 7,8-didemethyl-8-hydroxy-5-deazariboflavin = dehydro coenzyme F420-0 + GMP + H(+) [RHEA:27510]
  Cofactors: Mg(2+)
  Evidence for the pathway: by sequence model
Member: Bifunctional F420 biosynthesis protein FbiB, gene fbiB (MRA_3303), UniProt A5U7T6, EC 6.3.2.31, 6.3.2.34, 1.3.8.17
  oxidized coenzyme F420-0 + GTP + L-glutamate = oxidized coenzyme F420-1 + GDP + phosphate + H(+) [RHEA:30555]
  oxidized coenzyme F420-1 + GTP + L-glutamate = oxidized coenzyme F420-2 + GDP + phosphate + H(+) [RHEA:30523]
  oxidized coenzyme F420-(gamma-L-Glu)(n) + GTP + L-glutamate = oxidized coenzyme F420-(gamma-L-Glu)(n+1) + GDP + phosphate + H(+) [RHEA:51236]
  oxidized coenzyme F420-0 + FMN + H(+) = dehydro coenzyme F420-0 + FMNH2 [RHEA:60360]
  Cofactors: Mg(2+), Mn(2+), K(+)
  Function: Bifunctional enzyme that catalyzes the GTP-dependent successive addition of multiple gamma-linked L-glutamates to the L-lactyl phosphodiester of 7,8-didemethyl-8-hydroxy-5-deazariboflavin (F420-0) to form polyglutamated F420 derivatives, and the FMNH2-dependent reduction of dehydro-F420-0 to form F420-0.
  Evidence for the pathway: by sequence model
Member: Phosphoenolpyruvate guanylyltransferase, gene fbiD (MRA_3012), UniProt A5U6Z4, EC 2.7.7.105
  phosphoenolpyruvate + GTP + H(+) = enolpyruvoyl-2-diphospho-5'-guanosine + diphosphate [RHEA:30519]
  Function: Guanylyltransferase that catalyzes the activation of phosphoenolpyruvate (PEP) as enolpyruvoyl-2-diphospho-5'-guanosine, via the condensation of PEP with GTP. It is involved in the biosynthesis of coenzyme F420, a hydride carrier cofactor.
  Evidence for the pathway: by sequence model
